MNXR183697: reaction in the MetaNetX namespace

Reaction: (15S)-hydroxy-(5Z,8Z,11Z,13E)-eicosatetraenoate (MNXM2059) + O2 (MNXM735438) = lipoxin B4 (MNXM727336)
Mass and charge balanced.

The same reaction in each source database:
- ModelSEED rxn40833: O2 + 15(S)-HETE = LXB4
